Carbofuran
Aedes aegypti, Comparative Toxicogenomics Database, MeSH D002235

Interactions in context:
- ACHE protein mutant form results in decreased susceptibility to Carbofuran (PMID 9371089)
